Richards2016 - Genome-scale metabolic reconstruction of Methanococcus maripaludis (iMR539) (BioModels BIOMD0000001099): Arginine Biosynthesis
Organism: Methanococcus maripaludis
9 reactions and 8 genes.

1. N2-Acetyl-L-ornithine:2-oxoglutarate aminotransferase, EC 2.6.1.11
   2-Oxoglutarate + N-Acetylornithine <-> L-Glutamate + 2-Acetamido-5-oxopentanoate  (cytosol)
   Genes: MMP1101

2. Acetyl-CoA:L-glutamate N-acetyltransferase, EC 2.3.1.1
   Acetyl-CoA + L-Glutamate -> H+ + CoA + N-Acetyl-L-glutamate  (cytosol)
   Genes: MMP0897

3. N2-Acetyl-L-ornithine:L-glutamate N-acetyltransferase, EC 2.3.1.35
   L-Glutamate + N-Acetylornithine <-> N-Acetyl-L-glutamate + Ornithine  (cytosol)
   Genes: MMP0897

4. Carbamoyl-phosphate:L-ornithine carbamoyltransferase, EC 2.1.3.3
   Carbamoylphosphate + Ornithine -> 2 H+ + Phosphate + Citrulline  (cytosol)
   Genes: MMP0553

5. L-Citrulline:L-aspartate ligase (AMP-forming), EC 6.3.4.5
   ATP + L-Aspartate + Citrulline <-> L-Argininosuccinate + PPi + AMP  (cytosol)
   Genes: MMP0073

6. N-(L-Argininosuccinate) arginie-lyase, EC 4.3.2.1
   L-Argininosuccinate <-> Fumarate + L-Arginine  (cytosol)
   Genes: MMP0013

7. N2-Acetyl-L-ornithine amidohydrolase, EC 3.5.1.14, 3.5.1.16
   H2O + N-Acetylornithine <-> Acetate + Ornithine  (cytosol)
   Genes: MMP1398

8. ATP:N-acetyl-L-glutamate 5-phosphotransferase, EC 2.7.2.8
   H+ + ATP + N-Acetyl-L-glutamate <-> ADP + n-acetylglutamyl-phosphate  (cytosol)
   Genes: MMP0063

9. N-Acetyl-L-glutamate-5-semialdehyde:NADP+ 5-oxidoreductase, EC 1.2.1.38
   NADPH + n-acetylglutamyl-phosphate -> NADP + Phosphate + 2-Acetamido-5-oxopentanoate  (cytosol)
   Genes: MMP0116